PRPS2
Organism: Homo sapiens
Identifier: P11908
Protein name: Ribose-phosphate pyrophosphokinase 2

Regulation collected from pathway and interaction resources:
LATS1 (Serine/threonine-protein kinase LATS1) inhibits PRPS2 [SIGNOR; PMID 34465890]
LATS2 (Serine/threonine-protein kinase LATS2) inhibits PRPS2 [SIGNOR; PMID 34465890]
PRKAA1 (5'-AMP-activated protein kinase catalytic subunit alpha-1) inhibits PRPS2 [PhosphoSite, SIGNOR, iPTMnet; PMID 29074724]
PRKAA1+PRKAA2+PRKAB1+PRKAB2+PRKAG1+PRKAG2+PRKAG3 complex inhibits PRPS2 [SIGNOR; PMID 29074724]
PRKAG2 (5'-AMP-activated protein kinase subunit gamma-2) acts on PRPS2 [SIGNOR; PMID 29074724]
TBK1 (Serine/threonine-protein kinase TBK1) activates PRPS2 [SIGNOR; PMID 34343500]
MYC (Myc proto-oncogene protein) induces transcription of PRPS2 [RegNetwork, SIGNOR, TRED, DoRothEA confidence D; PMID 18677108]
Phosphorylation at Ser180 by PRKAA1 [PhosphoSite, SIGNOR; PMID 29074724]; PRKAG2 [SIGNOR; PMID 29074724]; PRKAG1 [SIGNOR; PMID 29074724]; PRKAG3 [SIGNOR; PMID 29074724]; PRKAB1 [SIGNOR; PMID 29074724]; PRKAB2 [SIGNOR; PMID 29074724]; PRKAA2 [SIGNOR; PMID 29074724]
Phosphorylation at Thr228 by TBK1 [PhosphoSite, SIGNOR; PMID 34343500]
Phosphorylation at Thr285 by LATS1 [PhosphoSite, SIGNOR; PMID 34465890]; LATS2 [PhosphoSite, SIGNOR; PMID 34465890]
Binding partners, no direction known: PRPS1 [HINT, IntAct; PMID 25910212, 26496610, 33961781, 25416956, 31515488, 32814053]; PRPSAP1 [HINT, HPRD, HuRI, IntAct; PMID 33961781, 9366267, 25416956]; PRPSAP2 [HINT, HuRI, IntAct; PMID 33961781, 32296183]

Intercellular roles and location: intracellular
SIGNOR pathways: Pentose phosphate pathway